Macrophage
Organism: Homo sapiens
Source: UniProt tissue, tissue

Members (7):
1. ADAMDEC1, ARG2, CCL22, CCL5, CLEC4D, FCGR1A, SIGLEC16